Organism: Mus musculus
Source: miRTarBase
Content: experimentally tested microRNA to target interactions; genes are those of the organism named

Weak evidence from HITS-CLIP, PMID 21258322 (1):
Gpr157

microRNA: mmu-miR-701-5p
